SIX2 (SIX homeobox 2)
Signalling relations curated in SPIKE. Organism: Homo sapiens.

Member of: SIX homeobox (family)
Interacts with: EYA1 [PMID 11734542]; TLE5 (IP) [PMID 16713569]